Drug: Bexatamig (USAN/INN)
KEGG drug D13057

## Properties
Formula: C6538H10091N1737O2049S48
Exact mass: 147257.5414
Mol weight: 147348.70
Type: Peptide Bispecific antibody
Sequence: (A chain) EVQLVQSGAE VKKPGESLKI SCKGSGYSFT DYYMKWARQM PGKGLEWMGD IIPSSGATFY NQKFKGQVTI SADKSISTTY LQWSSLKASD TAMYYCARSH LLRASWFAYW GQGTMVTVSS ASTKGPSVFP LAPSSKSTSG GTAALGCLVK DYFPEPVTVS WNSGALTSGV HTFPAVLQSS GLYSLSSVVT VPSSSLGTQT YICNVNHKPS NTKVDKRVEP KSCDKTHTCP PCPAPELLGG PSVFLFPPKP KDTLMISRTP EVTCVVVDVS HEDPEVKFNW YVDGVEVHNA KTKPREEQYN STYRVVSVLT VLHQDWLNGK EYKCKVSNKA LPAPIEKTIS KAKGQPREPQ VYTLPPSREE MTKNQVSLTC LVKGFYPSDI AVEWESNGQP ENNYKTTPPV LDSDGSFFLY SKLTVDKSRW QQGNVFSCSV MHEALHNHYT QKSLSLSPGS TGSQVQLVQS GAEVKKPGSS VKVSCKASGY TFSDYVINWV RQAPGQGLEW MGEIYPGSGT NYYNEKFKAK ATITADKSTS TAYMELSSLR SEDTAVYYCA RRGRYGLYAM DYWGQGTTVT VSSASTKGPS VFPLAPSSKS TSGGTAALGC LVKDYFPEPV TVSWNSGALT SGVHTFPAVL QSSGLYSLSS VVTVPSSSLG TQTYICNVNH KPSNTKVDKR VEPKSCDKTH S (B chain) DIVMTQSPDS LAVSLGERAT INCESSQSLL SSGNQKNYLT WYQQKPGQPP KPLIYWASTR ESGVPDRFSG SGSGTDFTLT ISSLQAEDVA VYYCQNDYSY PYTFGQGTKL EIKRTVAAPS VFIFPPSDEQ LKSGTASVVC LLNNFYPREA KVQWKVDNAL QSGNSQESVT EQDSKDSTYS LSSTLTLSKA DYEKHKVYAC EVTHQGLSSP VTKSFNRGEC DKTHTCPPCP APELLGGPSV FLFPPKPKDT LMISRTPEVT CVVVDVSHED PEVKFNWYVD GVEVHNAKTK PREEQYNSTY RVVSVLTVLH QDWLNGKEYK CKVSNKALPA PIEKTISKAK GQPREPQVYT LPPSREEMTK NQVSLTCLVK GFYPSDIAVE WESNGQPENN YKTTPPVLDS DGSFFLYSKL TVDKSRWQQG NVFSCSVMHE ALHNHYTQKS LSLSPGK (C chain) DIQMTQSPSS LSASVGDRVT ITCRASQDIS NYLNWYQQKP GKAPKLLIYY TSRLHSGVPS RFSGSGSGTD FTFTISSLQP EDIATYFCQQ GNTRPWTFGG GTKVEIKRTV AAPSVFIFPP SDEQLKSGTA SVVCLLNNFY PREAKVQWKV DNALQSGNSQ ESVTEQDSKD STYSLSSTLT LSKADYEKHK VYACEVTHQG LSSPVTKSFN RGEC (Disulfide bridge: A22-A96, A147-A203, A223-B220, A229-B226, A232-B229, A264-A324, A370-A428, A475-A549, A600-A656, A676-C214, B23-B94, B140-B200, B261-B321, B367-B425, C23-C88, C134-C194)

## Efficacy
Antineoplastic

## Targets
IL3RA (CD123)
NCR1 (CD335)

## Pathways of the targets
Cytokine-cytokine receptor interaction (hsa04060)
PI3K-Akt signaling pathway (hsa04151)
JAK-STAT signaling pathway (hsa04630)
Natural killer cell mediated cytotoxicity (hsa04650)

## Classification
Target-based classification of drugs > Signaling molecules and receptors > Cytokine receptors > Interleukin receptors > IL3RA (CD123)
Target-based classification of drugs > Cell surface molecules and ligands > Other cell surface molecules > CD molecules > NCR1 (CD335)

## Cross-references
CAS: 2871775-98-1
PubChem: 505917330
